Protoheme biosynthesis in Cupriavidus taiwanensis (strain DSM 17343 / BCRC 17206 / CCUG 44338 / CIP 107171 / LMG 19424 / R1) (Ralstonia taiwanensis (strain LMG 19424))

Class: Porphyrin-containing compound metabolism

Sub-pathway: protoheme from protoporphyrin-IX
Step 1 of 1: Ferrochelatase, gene hemH (RALTA_A1114), UniProt B3R447, EC 4.98.1.1
  heme b + 2 H(+) = protoporphyrin IX + Fe(2+) [RHEA:22584]
  Location: Cytoplasm
  Evidence for the pathway: by sequence model
